Regulon: HmgR regulon
Organism: Pseudomonas putida KT2440
Source: RegPrecise 3
Regulator type: Transcription factor
Regulation mode: repressor
Size: 4 genes in 2 operons
Method: comparative genomics reconstruction; positions are relative to the first gene's start codon
Biological process: Tyrosine degradation
Effector: Homogentisate
Regulator family: IclR
Regulator locus tag: PP4622
Regulog: HmgR - Pseudomonadaceae

Regulated operons:
- hmgR. Site: ATCGTAATCAGATTACGAA at -89 (score 6.4). Genes: hmgR (PP4622): Tyrosine degradation transcriptional regulator, IclR family.
- hmgA-hmgC-hmgB. Site: TTCGTAATCTGATTACGAT at -42 (score 6.4). Genes: hmgA (PP4621): Homogentisate 1,2-dioxygenase (EC 1.13.11.5); hmgC (PP4620): Fumarylacetoacetase (EC 3.7.1.2); hmgB (PP4619): Maleylacetoacetate isomerase (EC 5.2.1.2).
